microRNA: hsa-miR-4436a
Species: Mus musculus
Database: miRTarBase
Content: experimentally tested microRNA to target interactions; genes are those of the organism named

Weak evidence from HITS-CLIP聽, PMID 24038734 (1):
- Vav3 (vav guanine nucleotide exchange factor 3)
